polyisoprenoid biosynthesis (E. coli)

Organisms with evidence: Escherichia coli K-12 substr. MG1655
Source: MetaCyc
The source copy stores no step order; order and directions below are inferred from shared metabolites.

Identifier: POLYISOPRENSYN-PWY
Pathway class: All-trans Polyprenyl Diphosphate Biosynthesis
Sub-pathways: octaprenyl diphosphate biosynthesis; di-trans,poly-cis-undecaprenyl phosphate biosynthesis; trans, trans-farnesyl diphosphate biosynthesis
Linked pathways: di-trans,octa-cis-undecaprenyl diphosphate -> enterobacterial common antigen biosynthesis -> peptidoglycan biosynthesis I (meso-diaminopimelate containing); isopentenyl diphosphate -> methylerythritol phosphate pathway I; all-trans-octaprenyl diphosphate -> menaquinol-8 biosynthesis -> superpathway of ubiquinol-8 biosynthesis (early decarboxylation); all-trans-octaprenyl diphosphate -> superpathway of ubiquinol-8 biosynthesis (early decarboxylation)
Expected taxonomic range: Eukaryota; Bacteria; Archaea
Key reactions: farnesyl diphosphate synthase
References: PMID 11173292, 15197467, 11583838

Summary:
In this pathway multiple units of isopentenyl diphosphate (IPP) undergo a series of polymerizations to form various polyisoprenoids.

There are two different pathways for the biosynthesis of IPP. Bacteria that possess ubiquinone generally use the methylerythritol phosphate pathway I (MEP), while the eukaryotic microorganisms use the mevalonate pathway I. However, exceptions exist - for example, some eukaryotic microbes, like the green algae and the malarial parasite Plasmodium falciparum, appear to utilize the MEP pathway, and some bacteria utilze the mevalonate pathway [PMID 11173292, 15197467].

In Escherichia coli K-12 the initial addition of two isoprenyl units to form (2E,6E)-farnesyl diphosphate is catalyzed by geranyl diphosphate synthase / farnesyl diphosphate synthase, and further polymerizations are carried out by additional enzymes, depending on the configuration. Additions in the trans configuration are carried out by octaprenyl diphosphate synthase, while addition in the cis configuration is catalyzed by undecaprenyl diphosphate synthase.

In Escherichia coli, the trans-polyisoprenoid pathway continues to form all-trans-octaprenyl diphosphate, which is utilized in the superpathway of ubiquinol-8 biosynthesis (prokaryotic) and menaquinol-8 biosynthesis pathways for formation the inner membrane electron carriers ubiquinone, menaquinone, and demethylmenaquinone.

The cis,trans-polyisoprenoid pathway continues to form di-trans,octa-cis-undecaprenyl diphosphate, the precursor for all-trans-undecaprenyl phosphate, which functions as the carrier lipid in the biosynthesis of peptidoglycan, enterobacterial common antigen and lipopolysaccharides (LPS).

Reactions in order:
1. prenyl diphosphate + isopentenyl diphosphate => geranyl diphosphate + diphosphate (EC 2.5.1.1; GPPSYN-RXN)
   enzyme: dimethylallyltransferase [Saccharomyces cerevisiae], encoded by FPP1 (YJL167W); located in cytoplasm
   enzyme: dimethylallyltransferase [Homo sapiens], encoded by FDPS (P14324); cofactors: Mg2+
   enzyme: geranyl pyrophosphate synthase [Hevea brasiliensis], encoded by hbgg (Q94ID7)
   enzyme: geranyl diphosphate synthase [Penicillium aethiopicum], encoded by VrtD (D7PHZ5)
   enzyme: geranylpyrophosphate synthase [Arabidopsis thaliana], encoded by GPPS (At2g34630); located in chloroplast
   enzyme: dimethylallyltranstransferase [Methanothermobacter marburgensis], encoded by idsA (MTBMA_c05390); activated by Mn2+ (allosteric), Mg2+ (allosteric)
   enzyme: geranyl pyrophosphate synthase [Mentha x piperita], encoded by GPPS-lsu (Q9SBR3) + GPPS-ssu (Q9SBR4); inhibited by zoledronate (competitive), pamidronate, minodronate (competitive), alendronate, herbicide 14A, risedronate
   enzyme: geranyl diphosphate synthase, gene not recorded (protein GPPS.SSU + GPPS.LSU)
   enzyme: geranyl diphosphate synthase, gene not recorded (protein stellata-2,6,19-triene synthase); cofactors: Mg2+
   enzyme: geranyl pyrophosphate synthase [Capsicum annuum], encoded by GGPPS (P80042)
   enzyme: dimethylallyltransferase [Homo sapiens], encoded by GGPS1 (O95749)
   enzyme: dimethylallyltranstransferase [Artemisia annua], encoded by FPS1 (CTI12_AA043570)
   enzyme: dimethylallyltranstransferase [Arabidopsis thaliana], encoded by FPS1 (At5g47770)
   enzyme: geranyl diphosphate synthase [Escherichia coli], encoded by ispA (b0421); cofactors: Mg2+; inhibited by iodoacetamide; located in cytosol
   enzyme: geranyl diphosphate synthase [Ips pini], encoded by GPPS (Q58GE8)
   enzyme: geranyl diphosphate synthase [Clarkia breweri], encoded by GPPS.LSU, GPPS.SSU
   enzyme: geranyl diphosphate synthase [Aspergillus stellatus], encoded by Stl-SS
2. geranyl diphosphate + isopentenyl diphosphate => (2E,6E)-farnesyl diphosphate + diphosphate (EC 2.5.1.10; FPPSYN-RXN)
   enzyme: farnesyl diphosphate synthase, gene not recorded (protein stellata-2,6,19-triene synthase); cofactors: Mg2+
   enzyme: ω,E,E-farnesyl diphosphate synthase [Homo sapiens], encoded by GGPS1 (O95749)
   enzyme: ω,E,E-farnesyl diphosphate synthase [Ginkgo biloba], encoded by FPS (Q5YJK5); located in cytosol
   enzyme: ω,E,E-farnesyl diphosphate synthase [Mycobacterium tuberculosis], encoded by Rv3398c; cofactors: Mg2+
   enzyme: ω,E,E-farnesyl diphosphate synthase [Capsicum annuum], encoded by GGPPS (P80042)
   enzyme: ω,E,E-farnesyl diphosphate synthase [Arabidopsis thaliana], encoded by FPS1 (At5g47770), FPS2 (At4g17190)
   enzyme: ω,E,E-farnesyl diphosphate synthase [Methanothermobacter marburgensis], encoded by idsA (MTBMA_c05390); activated by Mg2+ (allosteric), Mn2+ (allosteric)
   enzyme: farnesyl diphosphate synthase [Escherichia coli], encoded by ispA (b0421); cofactors: Mg2+; inhibited by iodoacetamide; located in cytosol
   enzyme: ω,E,E-farnesyl diphosphate synthase [Homo sapiens], encoded by FDPS (P14324); cofactors: Mg2+
   enzyme: farnesyl pyrophosphate synthase [Hevea brasiliensis], encoded by hbgg (Q94ID7)
   enzyme: farnesyl diphosphate synthase, gene not recorded (protein phomopsene synthase)
   enzyme: ω,E,E-farnesyl diphosphate synthase [Saccharomyces cerevisiae], encoded by FPP1 (YJL167W); located in cytoplasm
   enzyme: farnesyl diphosphate synthase [Solanum lycopersicum], encoded by LeFPS1 (O65004); cofactors: Mg2+
   enzyme: farnesyl diphosphate synthase [Diaporthe amygdali], encoded by PS
   enzyme: farnesyl diphosphate synthase [Aspergillus stellatus], encoded by Stl-SS
3. (2E,6E)-farnesyl diphosphate + 8 isopentenyl diphosphate => di-trans,octa-cis-undecaprenyl diphosphate + 8 diphosphate (EC 2.5.1.31; RXN-8999)
   enzyme: ditrans,polycis-undecaprenyl-diphosphate synthase [(2E,6E)-farnesyl-diphosphate specific] [Escherichia coli], encoded by uppS (b0174); cofactors: Mg2+; located in cytosol
4. di-trans,octa-cis-undecaprenyl diphosphate + H2O => H+ + di-trans,octa-cis-undecaprenyl phosphate + phosphate (EC 3.6.1.27; UNDECAPRENYL-DIPHOSPHATASE-RXN)
   enzyme: undecaprenyl pyrophosphate phosphatase [Escherichia coli], encoded by pgpB (b1278); located in inner membrane (sensu Gram-negative Bacteria), outer membrane (sensu Gram-negative Bacteria)
   enzyme: undecaprenyl pyrophosphate phosphatase [Escherichia coli], encoded by bacA (b3057), ybjG (b0841); located in inner membrane (sensu Gram-negative Bacteria)
5. (2E,6E)-farnesyl diphosphate + 5 isopentenyl diphosphate => all-trans-octaprenyl diphosphate + 5 diphosphate (EC 2.5.1.90; RXN-8992)
   enzyme: all-trans-octaprenyl-diphosphate synthase [Escherichia coli], encoded by ispB (b3187); cofactors: Mg2+; located in cytosol
   enzyme: octaprenyl diphosphate synthase, gene not recorded (protein solanesyl diphosphate synthase monomer)
   follows step 2

Genes (25): FPP1, FDPS, hbgg, VrtD, GPPS, idsA, GPPS-lsu, GPPS-ssu, GGPPS, GGPS1, FPS1, ispA, GPPS.LSU, GPPS.SSU, Stl-SS, FPS, Rv3398c, FPS2, LeFPS1, PS, uppS, pgpB, bacA, ybjG, ispB
